# PLD6, phospholipase D family, member 6 (Homo sapiens)

Lipid-related gene in the LIPID MAPS Proteome Database (LMP012372). Gene ID 201164. UniProt Q8N2A8.

Synonyms: ZUC;
Map Location: 17p11.2
EC Number: 3.1.-.-
Enzyme Regulation: SsDNA hydrolase activity does not depend upon, but it stimulated by, the presence of Ca(2+) and Mn(2+)
Function: Regulates mitochondrial shape through facilitating mitochondrial fusion. During spermatogenesis, plays a critical role in PIWI-interacting RNA (piRNA) biogenesis (By similarity). piRNAs provide essential protection against the activity of mobile genetic elements. piRNA-mediated transposon silencing is thus critical for maintaining genome stability, in particular in germline cells when transposons are mobilized as a consequence of wide-spread genomic demethylation. Has been shown to be a backbone-non-specific, single strand-specific nuclease, cleaving either RNA or DNA substrates with similar affinity (By similarity). Produces 5' phosphate and 3' hydroxyl termini, suggesting it could directly participate in the processing of primary piRNA transcripts (By similarity). Has been proposed to act as a cardiolipin hydrolase to generate phosphatidic acid at mitochondrial surface. Although it cannot be excluded that it can act as a phospholipase in some circumstances, it should be noted that cardiolipin hydrolase activity is either undetectable in vitro, or very low (PubMed:21397848). In addition, cardiolipin is almost exclusively found on the inner mitochondrial membrane, while PLD6 localizes to the outer mitochondrial membrane, facing the cytosol. {ECO:0000250, ECO:0000269 PubMed:17028579, ECO:0000269 PubMed:21397848}.
Similarity: Belongs to the phospholipase D family. MitoPLD/Zucchini subfamily
Similarity: Contains 1 C3H1-type zinc finger
Similarity: Contains 1 PLD phosphodiesterase domain
Subcellular Location: Mitochondrion outer membrane ; Single-pass membrane protein
Subunit: Homodimer
Tissue Specificity: Widely expressed. Expression is not limited to testis and ovary. {ECO:0000269 PubMed:17028579, ECO:0000269 PubMed:21397847}.
BioCyc pathways: choline biosynthesis III; phospholipases
Reactome pathways: Glycerophospholipid biosynthesis; Metabolism; Metabolism of lipids and lipoproteins; Phospholipid metabolism; Synthesis of PG
GO function: cardiolipin hydrolase activity (IDA); endonuclease activity (IEA); metal ion binding (IEA); protein homodimerization activity (IDA)
GO process: DNA methylation involved in gamete generation (ISS); glycerophospholipid biosynthetic process (TAS); lipid catabolic process (IEA); meiotic nuclear division (ISS); mitochondrial fusion (IMP); P granule organization (ISS); phosphatidylglycerol biosynthetic process (TAS); phospholipid metabolic process (TAS); piRNA metabolic process (ISS); small molecule metabolic process (TAS); spermatid development (ISS)
GO component: integral component of membrane (IEA); mitochondrial outer membrane (IDA)
Domains: Phospholipase D-like domain; Phospholipase D/Transphosphatidylase